4-hydroxybenzoate(in) + H(+)(out) = 4-hydroxybenzoate(out) + H(+)(in)
Rhea reaction RHEA:28815

Participants:
- 4-hydroxybenzoate (inside): CHEBI:17879; formula C7H5O3, charge -1; SMILES O=C([O-])c1ccc(O)cc1
- H(+) [hydron] (outside): CHEBI:15378; formula H, charge 1; SMILES [H+]
- 4-hydroxybenzoate (outside): CHEBI:17879; formula C7H5O3, charge -1; SMILES O=C([O-])c1ccc(O)cc1
- H(+) [hydron] (inside): CHEBI:15378; formula H, charge 1; SMILES [H+]
Reaction SMILES (left to right): O=C([O-])C1=CC=C(O)C=C1.[H+]>>O=C([O-])C1=CC=C(O)C=C1.[H+]
Status: approved, transport across a membrane, chemically balanced.
Cross-references: MetaCyc TRANS-RXN0-233

Literature: PMID:15489430
